MNXR176279: RXN-12135.c

Reaction: 12,13-dihydroxy-(9Z)-octadecenoate + O2 + 2 NADPH = (9Z)-12,13,17-trihydroxyoctadeca-9-enoate + 2 NADP(+) + H2O
Not balanced or not checked.
Compounds:
- 12,13-dihydroxy-(9Z)-octadecenoate (MNXM1370724; chebi:84028), C18H33O4, charge -1, SMILES CCCCCC(O)C(O)C/C=C\CCCCCCCC(=O)[O-]
- O2 (MNXM735438; chebi:15379), O2, charge 0, SMILES O=O
- NADPH (MNXM738702; chebi:57783), C21H26N7O17P3, charge -4, SMILES NC(=O)C1=CN([C@@H]2O[C@H](COP(=O)([O-])OP(=O)([O-])OC[C@H]3O[C@@H](N4C=NC5=C4N=CN=C5N)[C@H](OP(=O)([O-])[O-])[C@@H]3O)[C@@H](O)[C@H]2O)C=CC1
- (9Z)-12,13,17-trihydroxyoctadeca-9-enoate (MNXM13982; metacycM:CPD-13087), C18H33O5, charge -1, SMILES CC(O)CCCC(O)C(O)C/C=C\CCCCCCCC(=O)[O-]
- NADP(+) (MNXM5; chebi:58349), C21H25N7O17P3, charge -3, SMILES NC(=O)C1=CC=C[N+]([C@@H]2O[C@H](COP(=O)([O-])OP(=O)([O-])OC[C@H]3O[C@@H](N4C=NC5=C4N=CN=C5N)[C@H](OP(=O)([O-])[O-])[C@@H]3O)[C@@H](O)[C@H]2O)=C1
- H2O (WATER; mnx:WATER), H2O, charge 0, SMILES [H]O[H]

The same reaction in each source database:
- ModelSEED rxn22451 (RXN-12135.c): 2 NADPH + O2 + 12,13-DHOA = H2O + 2 NADP + 12,13,17-trihydroxyoctadeca-9-enoate
